Organism: Mus musculus

Ligands in cell-cell communication lists:
- [this receptor] (Protocadherin alpha-9): listed by CellChatDB v2; PCDH signalling; cell-cell contact; PMID 35253643, 32694982

Receptor: Pcdha9
Protein name: Protocadherin alpha-9